Text mining of the figure suggests these Homo sapiens genes: HSD17B6

Caption: Selenium metabolic pathways in E. coli and S. cerevisiae that lead to free Sec. Pathways specific for S. cerevisiae and E. coli are shown in red and blue, respectively. 1, in S. cerevisiae, SeMet is imported through amino acid permeases (), whereas selenite is taken up through phosphate transporters and a monocarboxylate transporter (, ). 2, SeMet enters the Met metabolic cycle and is converted to Se-adenosylmethionine (SeAM) by SAM synthase (). 3, the Met salvage pathway converts Se-adenosylmethionine back to SeMet. Se-adenosylmethionine is also a substrate of methyltransferases, which release Se-adenosylhomocysteine (SeAH) as a product of methylation reactions. Se-adenosylhomocysteine is hydrolyzed to selenohomocysteine (SeHCys) by S-adenosyl-l-homocysteine hydrolase. Selenohomocysteines can be methylated back to SeMet by Met synthase (). 4, enzymes of the trans-sulfuration pathway convert selenohomocysteine to Sec (). Cystathionine synthases and cystathionine lyases interconvert selenohomocysteine and selenocystathionine (SeCyst). Selenium from selenite can also replace sulfur in the trans-sulfuration pathway. 5, reduction of selenite to selenide occurs nonenzymatically and involves GSH and other organic selenium intermediates (). 6, selenide reacts with O-acetylhomoserine in yeast to form selenohomocysteine. In E. coli, selenide can react with SAM to produce methylselenol (MSe) () (7), or it can be a substrate of O-acetylserine sulfhydrylases AB (cysM and cysK) for the production of free Sec (, ) (8). 9, because methionyl-tRNA synthetase and CysRS cannot discriminate between sulfur- and selenium-containing amino acids, SeMet and Sec are ligated onto tRNA and misincorporated at Met and Cys codons, respectively, during protein synthesis (figure was adapted from Ref. ).
Paper: A cysteinyl-tRNA synthetase variant confers resistance against selenite toxicity and decreases selenocysteine misincorporation. Kyle S. Hoffman, et al. J Biol Chem. 2019 Aug 23;294(34):12855-12865. PMC6709638, Figure 1
Pathway figure: Selenium metabolic pathways in E
